olfactory sensory neurons, decrease leads to impaired olfactory function (anosmia)
Key event relationship 2366, AOP-Wiki
Upstream event: olfactory sensory neurons, decrease
Downstream event: impaired olfactory function (anosmia)

Part of:
- SARS-CoV-2 infection of olfactory epithelium leading to impaired olfactory function (short-term anosmia) (AOP 394)